Efficient Biosynthesis of Acidic/Lactonic Sophorolipids and Their Application in the Remediation of Cyanobacterial Harmful Algal Blooms
Efficient Biosynthesis of Acidic/Lactonic Sophorolipids and Their Application in the Remediation of Cyanobacterial Harmful Algal Blooms. Yuanyuan Xia, et al. Int J Mol Sci. 2023 Aug;24(15). PMC10418985, F1

Synthetic metabolic pathway of SLs (A) and structural formulas of lactonic and acidic SLs (B), along with purified samples (C)

Text mining of the figure suggests these Homo sapiens genes: DECR1, ALLC, AIC, MAEA, ALDH3A2, DEF6
